IMP biosynthesis via salvage pathway in Streptococcus mutans serotype c (strain ATCC 700610 / UA159)

Class: Purine metabolism

Sub-pathway: IMP from hypoxanthine
Step 1 of 1: Hypoxanthine-guanine phosphoribosyltransferase, gene hpt (SMU_14), UniProt Q8DWM8, EC 2.4.2.8
  hypoxanthine + 5-phospho-alpha-D-ribose 1-diphosphate => IMP + diphosphate [RHEA:17973]
  guanine + 5-phospho-alpha-D-ribose 1-diphosphate => GMP + diphosphate [RHEA:25424]
  Cofactors: Mg(2+)
  Location: Cytoplasm
  Evidence for the pathway: by similarity
